Organism: Homo sapiens
Source: miRTarBase
Content: experimentally tested microRNA to target interactions; genes are those of the organism named

Weak evidence from HITS-CLIP, PMID 19536157 (18):
- RNF125 (ring finger protein 125)
- OLR1 (oxidized low density lipoprotein receptor 1)
- TMPRSS11BNL (TMPRSS11B N-terminal like (pseudogene))
- GRM1 (glutamate metabotropic receptor 1)
- PHF7 (PHD finger protein 7)
- CRCP (CGRP receptor component)
- TERF1 (telomeric repeat binding factor 1)
- SNRPD3 (small nuclear ribonucleoprotein D3 polypeptide)
- ZNF549 (zinc finger protein 549)
- TMEM132E-DT (TMEM132E divergent transcript)
- SHE (Src homology 2 domain containing E)
- ZNF154 (zinc finger protein 154)
- FSTL3 (follistatin like 3)
- PSMF1 (proteasome inhibitor subunit 1)
- STUM (stum, mechanosensory transduction mediator homolog)
- SH3D19 (SH3 domain containing 19)
- TTC39C (tetratricopeptide repeat domain 39C)
- COA4 (cytochrome c oxidase assembly factor 4 homolog)

Weak evidence from HITS-CLIP, PMID 21572407 (1):
KHDC4

Weak evidence from HITS-CLIP, PMID 23313552 (27):
FAHD1, OSCAR, IRGQ, PLXNA3, PARD6B, OR7D2, STK4, RTL8C, PPIL4, MCTS1, ZNF383, IRAK1BP1, PLAC8, DCTN6, SIX4, DDX19B, CFAP97D1, TVP23C, GLG1, HMX3, CENPL, MRPS21, NAA30, ITPRIPL2, AAR2,
UBXN2A, DOCK7

Weak evidence from HITS-CLIP, PMID 23706177 (6):
SUSD5, KCNE4, DNAJC28, MIGA1, RPL12, ZNF292

Weak evidence from HITS-CLIP, PMID 23824327 (58):
AAK1 ABCF3 BBS5 CHAF1B ELOVL6 ENTPD1 FBXL20 FRMD8 FUS GJD3 GK5 GOSR1 GOSR2 GPR75 HACE1 HAUS3 HEBP2 IGF2R IMP4 KLHDC8A KLK2 LLGL1 MAGI3 MCCC2 MED17
MED28 MEI1 METTL27 MYBPC1 MYPN OTUD7B PAK4 PCCB POFUT2 POPDC2 PRECSIT PRSS21 RIPOR2 RNF135 S1PR2 SBNO1 SELPLG SFT2D2 SLC11A2 SLC25A16 SLC35E2A SORD STRN3 SUGT1 TBC1D15
TBCCD1 TRIM16L UFM1 VEGFC WASF3 ZNF284 ZNF445 ZNF554

Weak evidence from HITS-CLIP, PMID 24906430 (1):
GMPR

Weak evidence from HITS-CLIP, PMID 27418678 (4):
- COX6B1 (cytochrome c oxidase subunit 6B1)
- OTULIN (OTU deubiquitinase with linear linkage specificity)
- HSBP1 (heat shock factor binding protein 1)
- KLHL11 (kelch like family member 11)

Weak evidence from HITS-CLIP, PMID 28735896 (5):
- OCLN (occludin)
- UQCRFS1 (ubiquinol-cytochrome c reductase, Rieske iron-sulfur polypeptide 1)
- FURIN (furin, paired basic amino acid cleaving enzyme)
- BCAS3 (BCAS3 microtubule associated cell migration factor)
- PATZ1 (POZ/BTB and AT hook containing zinc finger 1)

Weak evidence from PAR-CLIP, PMID 20371350 (2):
- YTHDF1 (YTH N6-methyladenosine RNA binding protein F1)
- ACVR2A (activin A receptor type 2A)

Weak evidence from PAR-CLIP, PMID 21572407 (35):
ZNF331, SSH2, PPP1R1A, FUT1, PIK3R1, PEX2, VWA7, GAPVD1, MRPS10, PDE12, DNAH10OS, TOR1AIP1, ZC3HAV1, AKR7A2, SMU1, ATP8B3, PON1, PARP2, SLC24A4, ZBTB44, ZNF417, CNBP, RPS15A, EMC1, GON7,
XRCC2, F2RL2, LIMD1, EIF3H, NPY4R, CXCL10, ZNF460, SSH3, WDR13, SACK1F

Weak evidence from PAR-CLIP, PMID 22012620 (5):
- DPY19L3 (dpy-19 like C-mannosyltransferase 3)
- RUNX1 (RUNX family transcription factor 1)
- TMEM86A (transmembrane protein 86A)
- TPR (translocated promoter region, nuclear basket protein)
- WNT10A (Wnt family member 10A)

Weak evidence from PAR-CLIP, PMID 22291592 (6):
- BCL11B (BCL11 transcription factor B)
- DCTN5 (dynactin subunit 5)
- GRK6 (G protein-coupled receptor kinase 6)
- PARVB (parvin beta)
- SYNGR1 (synaptogyrin 1)
- TLN2 (talin 2)

Weak evidence from PAR-CLIP, PMID 23446348 (7):
- F8A2 (coagulation factor VIII associated 2)
- F8A3 (coagulation factor VIII associated 3)
- UBB (ubiquitin B)
- C1orf35 (chromosome 1 open reading frame 35)
- MLH1 (mutL homolog 1)
- TOMM5 (translocase of outer mitochondrial membrane 5)
- UGDH (UDP-glucose 6-dehydrogenase)

Weak evidence from PAR-CLIP, PMID 23592263 (10):
ARMH3, IKZF3, KIAA1614, MRI1, NUFIP2, PLXND1, PSMD3, SRSF3, STMP1, ZBTB34

Weak evidence from PAR-CLIP, PMID 26701625 (23):
- AHCYL2 (adenosylhomocysteinase like 2)
- ATG12 (autophagy related 12)
- CAPN5 (calpain 5)
- CELF1 (CUGBP Elav-like family member 1)
- CLDN4 (claudin 4)
- DAZAP1 (DAZ associated protein 1)
- DLG5 (discs large MAGUK scaffold protein 5)
- FAM53C (family with sequence similarity 53 member C)
- FIGNL1 (fidgetin like 1)
- LASP1 (LIM and SH3 protein 1)
- MAFK (MAF bZIP transcription factor K)
- MID1IP1 (MID1 interacting protein 1)
- MTHFD1 (methylenetetrahydrofolate dehydrogenase, cyclohydrolase and formyltetrahydrofolate synthetase 1)
- NF2 (NF2, moesin-ezrin-radixin like (MERLIN) tumor suppressor)
- NTSR1 (neurotensin receptor 1)
- PCNP (PEST proteolytic signal containing nuclear protein)
- PKM (pyruvate kinase M1/2)
- PSMG4 (proteasome assembly chaperone 4)
- RALY (RALY heterogeneous nuclear ribonucleoprotein)
- SLC7A5 (solute carrier family 7 member 5)
- TIRAP (TIR domain containing adaptor protein)
- TRAF7 (TNF receptor associated factor 7)
- WBP11 (WW domain binding protein 11)

Weak evidence from PAR-CLIP, PMID 27292025 (47):
- ADGRL1 (adhesion G protein-coupled receptor L1)
- ARSL (arylsulfatase L)
- BROX (BRO1 domain and CAAX motif containing)
- CAD (carbamoyl-phosphate synthetase 2, aspartate transcarbamylase, and dihydroorotase)
- CAPZB (capping actin protein of muscle Z-line subunit beta)
- CARD6 (caspase recruitment domain family member 6)
- CCDC8 (coiled-coil domain containing 8 subunit of 3M complex)
- CD300LD (CD300 molecule like family member d)
- CYP4F3 (cytochrome P450 family 4 subfamily F member 3)
- DDX52 (DExD-box helicase 52)
- DFFB (DNA fragmentation factor subunit beta)
- DSEL (dermatan sulfate epimerase like)
- EVC (EvC ciliary complex subunit 1)
- EXOSC2 (exosome component 2)
- FAM117B (family with sequence similarity 117 member B)
- FBXO47 (F-box protein 47)
- FOXJ3 (forkhead box J3)
- HACD2 (3-hydroxyacyl-CoA dehydratase 2)
- HERPUD1 (homocysteine inducible ER protein with ubiquitin like domain 1)
- KLF10 (KLF transcription factor 10)
- LAMC3 (laminin subunit gamma 3)
- LIPA (lipase A, lysosomal acid type)
- LPIN3 (lipin 3)
- MARCHF6 (membrane associated ring-CH-type finger 6)
- MCRIP2 (MAPK regulated corepressor interacting protein 2)
- MTX3 (metaxin 3)
- PAPLN (papilin, proteoglycan like sulfated glycoprotein)
- PRND (prion like protein doppel)
- PRXL2C (peroxiredoxin like 2C)
- RETREG3 (reticulophagy regulator family member 3)
- RHNO1 (RAD9-HUS1-RAD1 interacting nuclear orphan 1)
- RHPN2 (rhophilin Rho GTPase binding protein 2)
- RPL14 (ribosomal protein L14)
- RPL23 (ribosomal protein L23)
- RPL7L1 (ribosomal protein L7 like 1)
- SMTNL2 (smoothelin like 2)
- TATDN3 (TatD DNase domain containing 3)
- TMEM169 (transmembrane protein 169)
- TNPO1 (transportin 1)
- TRAPPC2B (trafficking protein particle complex subunit 2B)
- TRPV1 (transient receptor potential cation channel subfamily V member 1)
- VHL (von Hippel-Lindau tumor suppressor)
- VHLL (VHL like)
- WT1 (WT1 transcription factor)
- ZNF451 (zinc finger protein 451)
- ZNF699 (zinc finger protein 699)
- ZNF844 (zinc finger protein 844)

microRNA: hsa-miR-3187-5p
